RICTOR
Type: protein
Organism: Homo sapiens
Identifier: Q6R327
Protein name: Rapamycin-insensitive companion of mTOR

Curated causal relations that act on it:
1. GSK3A (Glycogen synthase kinase-3 alpha) destabilizes RICTOR by phosphorylation at Thr1695 (EAEAVLAtPPKQPIV).
  Evidence (PMID 25897075; Homo sapiens, HEK-293T cell): We show that this process is dependent on glycogen synthase kinase 3 (GSK3): GSK3 was associated with rictor and directly phosphorylated the Thr-1695 site in a putative CDC4 phospho-degron motif of rictor; mutation of this site impaired the interaction between rictor and FBXW7, decreased rictor ubiquitination, and increased rictor stability.
2. GSK3B (Glycogen synthase kinase-3 beta) destabilizes RICTOR by phosphorylation at Thr1695 (EAEAVLAtPPKQPIV).
  Evidence (PMID 25897075; Homo sapiens, HEK-293T cell): We show that this process is dependent on glycogen synthase kinase 3 (GSK3): GSK3 was associated with rictor and directly phosphorylated the Thr-1695 site in a putative CDC4 phospho-degron motif of rictor; mutation of this site impaired the interaction between rictor and FBXW7, decreased rictor ubiquitination, and increased rictor stability.
3. RPS6KB1 (Ribosomal protein S6 kinase beta-1) down-regulates RICTOR by phosphorylation at Thr1135 (NRRIRTLtEPSVDFN).
  Evidence (PMID 19995915; Homo sapiens): Phosphorylation of rictor on thr1135 did not affect mtorc2 assembly, kinase activity, or cellular localization. However, cells expressing a rictor t1135a mutant were found to have increased mtorc2-dependent phosphorylation of akt